Relations of Homo sapiens UBE2A in Comparative Toxicogenomics Database, through Pathway Commons
Gene-to-gene relations here were derived automatically, often by joining two papers through a shared chemical. They need not mean that one gene acts on the other.

UBE2A is affected by (+)-catechin [PMID 24763279]; 4-hydroxynon-2-enal [PMID 12419474]; CGP 52608 [PMID 28238834]; L-ascorbic acid [PMID 16443354]; Lactic Acid [PMID 30851411]; acetylsalicylic acid [PMID 15928584]; aflatoxin B1 [PMID 27153756]; all-trans-retinoic acid [PMID 16443354]; benzo[a]pyrene [PMID 17690111, 27901495]; berberine [PMID 27311644]; bisphenol A [PMID 25181051, 33221593, 33670352]; cannabidiol [PMID 28025562]; dibenz[a,h]anthracene [PMID 17690111]; dibenzo[a,l]pyrene [PMID 17690111]; doxorubicin [PMID 29803840]; ethyl methanesulfonate [PMID 23649840]; hydrogen peroxide [PMID 12419474]; isotretinoin [PMID 20436886]; ivermectin [PMID 32959892]; methyl methanesulfonate [PMID 23649840]; nickel atom [PMID 16870173]; ozone [PMID 35430440]; paracetamol [PMID 22230336, 29067470, 33387578]; piroxicam [PMID 21858171]; sodium arsenite [PMID 20886546, 29319823].
UBE2A is affected by testosterone [PMID 33359661]; valproic acid [PMID 25979313, 29154799].
UBE2A is in a complex with RORA.